Type: protein
Organism: Homo sapiens

Curated causal relations that act on it:
- 85375-15-1 (chemical) down-regulates [this protein] by chemical inhibition.
  Evidence (Other; Homo sapiens; Selleck)

Regulated entity: SLC6A12
Identifier: P48065
Protein name: Sodium- and chloride-dependent betaine transporter